One subsystem of OptFlux repository model iAbaylyiV4, a genome-scale metabolic model of Acinetobacter baylyi ADP1: 1 reaction and 3 genes.
The model file names no subsystems; reactions are grouped by the subsystem or pathway that their identifiers have in BiGG, VMH, KEGG or MetaCyc, so a group may be only a fragment of its pathway.

1. undecaprenol kinase
   undecaprenol + atp => undecaprenyl phosphate + adp  (cytosol)
   Genes: ACIAD_RS03130 [ACIAD0678] or ACIAD_RS04220 [ACIAD0914] or ACIAD_RS07535 [ACIAD1642]

Subsystem: Peptidoglycan biosynthesis